Pathway: L-methionine biosynthesis via de novo pathway
Organism: Thermobifida fusca (strain YX)

Class: Amino-acid biosynthesis

Sub-pathway: O-acetyl-L-homoserine from L-homoserine
Step 1 of 1: Homoserine O-acetyltransferase, gene metXA (Tfu_2822), UniProt Q47L17, EC 2.3.1.31
  L-homoserine + acetyl-CoA = O-acetyl-L-homoserine + CoA [RHEA:13701]
  Location: Cytoplasm
  Evidence for the pathway: by sequence model
